BCL2-PARP1 complex
Homo sapiens, CORUM

Interaction between BCL2 and PARP1 blocks PARP1 enzymatic activity and suppresses PARP1-dependent DNA repair. BCL2 blocks PARP1-dependent, non-apoptotic death in DLBCL cells. Targeting of the PARP1-BCL2 interaction with BH3 mimetics is a potential approach for killing BCL2-expressing tumors that are resistant to apoptosis, either through upregulation of other anti-apoptotic BCL2 family members or from defects in the intrinsic pathway (PMID: 22689920).

Functions: regulation of DNA repair; regulation of apoptotic process
Disease: BCL2 expression reduced the survival of PARP inhibitor-sensitive breast cancer and lung cancer cells by 90-100% (PMID: 22689920).
Drugs: The BCL2-PARP1 interaction is disrupted by ABT-737. Treatment with the PARP1 inhibitor ABT-888 completely blocked MNNG-induced PARylation but had no effect on the PARP1-BCL2 interaction, indicating that the interaction with BCL2 is independent of polymers of ADP-ribose (PMID: 22689920).
Cell line: human B cell lymphoma cell lines
Purification: far western blotting; mass spectrometry studies of complexes; western blot
Reference: PMID 22689920

Subunits (2):
- BCL2 (BCL2 apoptosis regulator): Apoptosis regulator Bcl-2
- PARP1 (poly(ADP-ribose) polymerase 1): Poly [ADP-ribose] polymerase 1
